Diosgenin
Rattus norvegicus, Comparative Toxicogenomics Database, MeSH D004144

Diosgenin results in increased expression of mRNA:
- Abcc2, Abcc3 (PMID 16105132)
- Abcg5, Abcg8 (PMID 12963437)
- Mmp2 (PMID 21814480)

Diosgenin results in increased activity of protein:
- Lipc (PMID 20149787)
- Mmp2 (PMID 21814480)

Diosgenin results in decreased lipidation of protein:
- Map1lc3b (PMID 35149085)

Diosgenin results in decreased activity of protein:
- Mmp9 (PMID 21814480)

Diosgenin results in decreased expression of mRNA:
- Mmp9 (PMID 21814480)

Interactions in context:
- [Ethinyl Estradiol co-treated with Diosgenin] results in increased expression of ABCC2 mRNA (PMID 16105132)
- [Ethinyl Estradiol co-treated with Diosgenin] results in increased expression of ABCC3 mRNA (PMID 16105132)
- [Diosgenin results in increased expression of ABCG5 mRNA] which results in increased secretion of Cholesterol (PMID 12963437)
- [Ethinyl Estradiol co-treated with Diosgenin] results in decreased expression of ABCG5 mRNA (PMID 16105132)
- [Diosgenin results in increased expression of ABCG8 mRNA] which results in increased secretion of Cholesterol (PMID 12963437)
- [Ethinyl Estradiol co-treated with Diosgenin] results in decreased expression of ABCG8 mRNA (PMID 16105132)
- Diosgenin inhibits the reaction [Arsenic Trioxide results in increased expression of ACTA2 protein] (PMID 39059093)
- Diosgenin inhibits the reaction [Streptozocin results in increased expression of ADAM17 mRNA] (PMID 35305976)
- Diosgenin inhibits the reaction [Streptozocin results in increased expression of ADAM17 protein] (PMID 35305976)
- Diosgenin inhibits the reaction [Glucose results in increased expression of BAX protein] (PMID 28106847)
- [morroniside co-treated with Diosgenin] inhibits the reaction [Glucose results in increased expression of BAX protein] (PMID 28106847)
- Diosgenin inhibits the reaction [Glucose results in decreased expression of BCL2 protein] (PMID 28106847)
- [morroniside co-treated with Diosgenin] inhibits the reaction [Glucose results in decreased expression of BCL2 protein] (PMID 28106847)
- Diosgenin inhibits the reaction [Glucose results in increased expression of and results in increased activity of CASP3 protein] (PMID 28106847)
- [morroniside co-treated with Diosgenin] inhibits the reaction [Glucose results in increased expression of and results in increased activity of CASP3 protein] (PMID 28106847)
- Diosgenin inhibits the reaction [Arsenic Trioxide results in decreased expression of CDH5 protein] (PMID 39059093)
- Diosgenin affects the reaction [Dietary Fats affects the expression of CES1 mRNA] (PMID 33383043)
- Diosgenin affects the reaction [Dietary Fats affects the expression of CES1 protein] (PMID 33383043)
- Diosgenin inhibits the reaction [Arsenic Trioxide results in increased expression of CKMB protein] (PMID 39059093)
- Diosgenin inhibits the reaction [Arsenic Trioxide results in increased expression of COL1A1 mRNA] (PMID 39059093)
- Diosgenin inhibits the reaction [Arsenic Trioxide results in increased expression of COL3A1 mRNA] (PMID 39059093)
- Diosgenin promotes the reaction [Dietary Fats results in increased expression of CYP27A1 mRNA] (PMID 33383043)
- Diosgenin promotes the reaction [Dietary Fats results in increased expression of CYP7A1 mRNA] (PMID 33383043)
- Diosgenin promotes the reaction [Dietary Fats results in increased expression of CYP7A1 protein] (PMID 33383043)
- [Ethinyl Estradiol co-treated with Diosgenin] results in increased expression of CYP7A1 mRNA (PMID 12963437)
- Diosgenin inhibits the reaction [alpha-Chlorohydrin results in increased expression of DNM1L protein] (PMID 35149085)
- Diosgenin inhibits the reaction [Dietary Fats results in increased expression of FASN mRNA] (PMID 39536891)
- Diosgenin inhibits the reaction [Dietary Fats results in increased expression of FASN protein] (PMID 39536891)
- Diosgenin inhibits the reaction [Dietary Fats results in increased expression of FGF19 mRNA] (PMID 33383043)
- Diosgenin inhibits the reaction [Dietary Fats results in increased expression of GPT protein] (PMID 39536891)
- Diosgenin inhibits the reaction [Dietary Fats results in increased expression of HIF1A mRNA] (PMID 39536891)
- Diosgenin inhibits the reaction [Dietary Fats results in increased expression of HIF1A protein] (PMID 39536891)
- Diosgenin inhibits the reaction [Dietary Fats results in increased expression of IL1B protein] (PMID 39536891)
- Diosgenin inhibits the reaction [Streptozocin results in increased expression of IL1B mRNA] (PMID 35305976)
- Diosgenin inhibits the reaction [Streptozocin results in increased expression of IL1B protein] (PMID 35305976)
- Diosgenin inhibits the reaction [Arsenic Trioxide results in increased expression of and results in increased secretion of IL6 protein] (PMID 39059093)
- Diosgenin inhibits the reaction [Streptozocin results in increased expression of IL6 mRNA] (PMID 35305976)
- Diosgenin inhibits the reaction [Streptozocin results in increased expression of IL6 protein] (PMID 35305976)
- NR3C1 promotes the reaction [Diosgenin inhibits the reaction [Arsenic Trioxide results in increased expression of and results in increased secretion of IL6 protein]] (PMID 39059093)
- Diosgenin inhibits the reaction [[Streptozocin co-treated with Dietary Fats] results in decreased expression of INS1 protein] (PMID 24001619)
- Diosgenin inhibits the reaction [Streptozocin results in decreased expression of INS1 protein] (PMID 35305976)
- Diosgenin inhibits the reaction [Arsenic Trioxide results in increased expression of LDHA protein] (PMID 39059093)
- [alpha-Chlorohydrin co-treated with Diosgenin] results in increased lipidation of MAP1LC3B protein (PMID 35149085)
- alpha-Chlorohydrin inhibits the reaction [Diosgenin results in decreased lipidation of MAP1LC3B protein] (PMID 35149085)
- Diosgenin inhibits the reaction [alpha-Chlorohydrin results in decreased expression of MFN2 protein] (PMID 35149085)
- Diosgenin inhibits the reaction [Dietary Fats results in increased expression of MTOR mRNA] (PMID 39536891)
- Diosgenin inhibits the reaction [Dietary Fats results in increased phosphorylation of MTOR protein] (PMID 39536891)
- Diosgenin affects the reaction [Dietary Fats affects the expression of NR1H4 mRNA] (PMID 33383043)
- Diosgenin affects the reaction [Dietary Fats affects the expression of NR1H4 protein] (PMID 33383043)
- Diosgenin inhibits the reaction [Arsenic Trioxide results in decreased expression of and results in increased degradation of NR3C1 protein] (PMID 39059093)
- Diosgenin inhibits the reaction [Arsenic Trioxide results in decreased expression of PECAM1 protein] (PMID 39059093)
- Diosgenin inhibits the reaction [Dietary Fats results in increased expression of RELA mRNA] (PMID 39536891)
- Diosgenin inhibits the reaction [Dietary Fats results in increased expression of RELA protein] (PMID 39536891)
- Diosgenin inhibits the reaction [Streptozocin results in increased expression of RELA mRNA] (PMID 35305976)
- Diosgenin inhibits the reaction [Streptozocin results in increased expression of RHBDF2 mRNA] (PMID 35305976)
- Diosgenin inhibits the reaction [Streptozocin results in increased expression of RHBDF2 protein] (PMID 35305976)
- Diosgenin inhibits the reaction [Dietary Fats results in decreased expression of SCARB1 mRNA] (PMID 33383043)
- Diosgenin inhibits the reaction [Dietary Fats results in decreased expression of SCARB1 protein] (PMID 33383043)
- Diosgenin inhibits the reaction [Arsenic Trioxide results in increased expression of TAGLN protein] (PMID 39059093)
- Diosgenin inhibits the reaction [Dietary Fats results in increased expression of TNF protein] (PMID 39536891)
- Diosgenin inhibits the reaction [Streptozocin results in increased expression of TNF mRNA] (PMID 35305976)
- Diosgenin inhibits the reaction [Streptozocin results in increased expression of TNF protein] (PMID 35305976)
- Diosgenin inhibits the reaction [Dietary Fats results in increased expression of VEGFA mRNA] (PMID 39536891)
- Diosgenin inhibits the reaction [Dietary Fats results in increased expression of VEGFA protein] (PMID 39536891)

Effects on cell and tissue processes:
- Diosgenin promotes the reaction [[Dietary Fats affects bile acid metabolic process] which results in increased abundance of Chenodeoxycholic Acid], in Serum (PMID 33383043)
- Diosgenin inhibits the reaction [Glucose results in increased cardiac muscle cell apoptotic process], in Myocytes, Cardiac (PMID 28106847)
- [morroniside co-treated with Diosgenin] inhibits the reaction [Glucose results in increased cardiac muscle cell apoptotic process], in Myocytes, Cardiac (PMID 28106847)
- Diosgenin inhibits the reaction [Glucose results in decreased cardiac muscle cell proliferation], in Myocytes, Cardiac (PMID 28106847)
- [morroniside co-treated with Diosgenin] inhibits the reaction [Glucose results in decreased cardiac muscle cell proliferation], in Myocytes, Cardiac (PMID 28106847)
- Diosgenin inhibits the reaction [[Dietary Fats affects cholesterol metabolic process] which results in increased abundance of Cholesterol], in Serum (PMID 33383043, 39536891)
- Diosgenin inhibits the reaction [[Dietary Fats affects cholesterol metabolic process] which results in increased abundance of Cholesterol], in Liver (PMID 33383043, 39536891)
- Diosgenin inhibits the reaction [[Dietary Fats affects cholesterol metabolic process] which results in increased abundance of Cholesterol, LDL], in Serum (PMID 33383043, 39536891)
- Diosgenin inhibits the reaction [[Streptozocin affects cholesterol metabolic process] which results in decreased abundance of Cholesterol, HDL], in Plasma (PMID 35305976)
- Diosgenin inhibits the reaction [[Streptozocin affects cholesterol metabolic process] which results in increased abundance of Cholesterol], in Plasma (PMID 35305976)
- Diosgenin inhibits the reaction [[Streptozocin affects cholesterol metabolic process] which results in increased abundance of Cholesterol], in Aorta (PMID 35305976)
- Diosgenin inhibits the reaction [[Streptozocin affects cholesterol metabolic process] which results in increased abundance of Cholesterol, LDL], in Plasma (PMID 35305976)
- Diosgenin inhibits the reaction [[Streptozocin affects cholesterol metabolic process] which results in increased abundance of Cholesterol, VLDL], in Plasma (PMID 35305976)
- Diosgenin promotes the reaction [[Dietary Fats affects cholesterol metabolic process] which results in increased abundance of Cholesterol, HDL], in Serum (PMID 39536891)
- Diosgenin inhibits the reaction [Streptozocin affects drinking behavior] (PMID 35305976)
- Diosgenin inhibits the reaction [Streptozocin affects eating behavior] (PMID 35305976)
- Diosgenin inhibits the reaction [[Streptozocin affects fatty acid metabolic process] which results in increased abundance of Fatty Acids, Nonesterified], in Plasma (PMID 35305976)
- Diosgenin inhibits the reaction [[Streptozocin affects fatty acid metabolic process] which results in increased abundance of Fatty Acids, Nonesterified], in Aorta (PMID 35305976)
- Diosgenin inhibits the reaction [[Streptozocin co-treated with Dietary Fats] results in decreased glutathione biosynthetic process], in Liver (PMID 24001619)
- Diosgenin inhibits the reaction [[Streptozocin co-treated with Dietary Fats] results in decreased glutathione biosynthetic process], in Heart (PMID 24001619)
- Diosgenin inhibits the reaction [[Streptozocin co-treated with Dietary Fats] results in decreased glutathione peroxidase activity], in Heart (PMID 24001619)
- Diosgenin inhibits the reaction [[Streptozocin co-treated with Dietary Fats] results in decreased glutathione peroxidase activity], in Liver (PMID 24001619)
- Diosgenin inhibits the reaction [Streptozocin affects hemoglobin metabolic process], in Plasma (PMID 35305976)
- Diosgenin inhibits the reaction [Dietary Fats results in increased inflammatory response], in Liver (PMID 39536891)
- Diosgenin inhibits the reaction [Dietary Fats results in increased lipid droplet formation], in Liver (PMID 39536891)
- Diosgenin inhibits the reaction [Arsenic Trioxide results in increased negative regulation of heart contraction], in Heart (PMID 39059093)
- Diosgenin inhibits the reaction [[Streptozocin affects nitric oxide metabolic process] which results in decreased abundance of Nitrites], in Plasma (PMID 35305976)
- Diosgenin inhibits the reaction [[Streptozocin affects nitric oxide metabolic process] which results in increased abundance of Nitrites], in Aorta (PMID 35305976)
- Diosgenin inhibits the reaction [[Streptozocin affects phospholipid metabolic process] which results in increased abundance of Phospholipids], in Plasma (PMID 35305976)
- Diosgenin inhibits the reaction [[Streptozocin affects phospholipid metabolic process] which results in increased abundance of Phospholipids], in Aorta (PMID 35305976)
- Diosgenin inhibits the reaction [Arsenic Trioxide results in increased positive regulation of cardiac endothelial to mesenchymal transition], in Heart, Aorta, Endothelium, Vascular, Endothelial Cells, Cells, Cultured (PMID 39059093)
- Diosgenin inhibits the reaction [Dietary Fats results in increased positive regulation of cell volume], in Hepatocytes (PMID 39536891)
- [alpha-Chlorohydrin co-treated with Diosgenin] results in increased protein lipidation, in Liver (PMID 35149085)
- [[alpha-Chlorohydrin co-treated with Diosgenin] results in increased protein lipidation] which results in increased lipidation of MAP1LC3B protein, in Liver (PMID 35149085)
- alpha-Chlorohydrin inhibits the reaction [[Diosgenin results in decreased protein lipidation] which results in decreased lipidation of MAP1LC3B protein], in Liver (PMID 35149085)
- Diosgenin results in decreased protein lipidation, in Liver (PMID 35149085)
- [Diosgenin results in decreased protein lipidation] which results in decreased lipidation of MAP1LC3B protein, in Liver (PMID 35149085)
- Diosgenin inhibits the reaction [[Glucose results in increased reactive oxygen species biosynthetic process] which results in increased abundance of Reactive Oxygen Species], in Myocytes, Cardiac, Mitochondria, Heart (PMID 28106847)
- [morroniside co-treated with Diosgenin] inhibits the reaction [[Glucose results in increased reactive oxygen species biosynthetic process] which results in increased abundance of Reactive Oxygen Species], in Myocytes, Cardiac, Mitochondria, Heart (PMID 28106847)
- Diosgenin inhibits the reaction [Streptozocin affects regulation of heart rate], in Cardiovascular System (PMID 35305976)
- Diosgenin inhibits the reaction [[Streptozocin co-treated with Dietary Fats] results in decreased superoxide dismutase activity], in Heart (PMID 24001619)
- Diosgenin inhibits the reaction [[Streptozocin co-treated with Dietary Fats] results in decreased superoxide dismutase activity], in Liver (PMID 24001619)
- Diosgenin inhibits the reaction [[Dietary Fats affects triglyceride metabolic process] which results in increased abundance of Triglycerides], in Serum (PMID 33383043, 39536891)
- Diosgenin inhibits the reaction [[Dietary Fats affects triglyceride metabolic process] which results in increased abundance of Triglycerides], in Liver (PMID 33383043, 39536891)
- Diosgenin inhibits the reaction [[Streptozocin affects triglyceride metabolic process] which results in increased abundance of Triglycerides], in Plasma (PMID 35305976)
- Diosgenin inhibits the reaction [[Streptozocin affects triglyceride metabolic process] which results in increased abundance of Triglycerides], in Aorta (PMID 35305976)
